RNA-binding protein 47
KEGG ortholog K25083
Symbol: RBM47

## Functional classification
* KEGG Orthology (KO) > Brite Hierarchies > Protein families: signaling and cellular processes > Domain-containing proteins not elsewhere classified
* Domain-containing proteins not elsewhere classified > Other domain-containing proteins > RRM domain-containing proteins

## Genes in model organisms
* Homo sapiens (human): RBM47
* Mus musculus (house mouse): Rbm47
* Rattus norvegicus (rat): Rbm47
* Danio rerio (zebrafish): rbm47

## References
* Vanharanta S et al. Loss of the multifunctional RNA-binding protein RBM47 as a source of selectable metastatic traits in breast cancer. Elife 3:e02734 (2014) PMID:24898756
